EC 2.1.1.379: [methyl coenzyme M reductase]-L-arginine C-5-methyltransferase

Other names: methanogenesis marker protein 10
Class: Transferases (EC 2.-.-.-) > Transferring one-carbon groups (EC 2.1.-.-) > Methyltransferases (EC 2.1.1.-)
Reaction catalysed:
- L-arginyl-[methyl-coenzyme M reductase] + AH2 + 2 S-adenosyl-L-methionine = (5S)-C-methyl-L-arginyl-[methyl-coenzyme M reductase] + 5'-deoxyadenosine + L-methionine + A + S-adenosyl-L-homocysteine + 2 H(+)
Rhea reactions: L-arginyl-[methyl-coenzyme M reductase] + AH2 + 2 S-adenosyl-L-methionine = (5S)-C-methyl-L-arginyl-[methyl-coenzyme M reductase] + 5'-deoxyadenosine + L-methionine + A + S-adenosyl-L-homocysteine + 2 H(+) (RHEA:66028)
Comments:
- The enzyme, present in methanogenic archaea, catalyzes a modification of an L-arginine residue at the active site of EC 2.8.4.1, which catalyzes the last and methane-releasing step of methanogenesis.
- The enzyme is a radical AdoMet (radical SAM) enzyme and contains an [4Fe-4S] cluster and a Coalpha-[alpha-(5-hydroxybenzimidazolyl)]-cobamide cofactor.
- The methyl group, which is derived from S-adenosyl-L-methionine, is transferred to the cob(I)amide cofactor, forming methylcob(III)amide as an intermediate carrier, before being transferred to the arginine residue.
Cofactors recorded on its proteins: [4Fe-4S] cluster (2)
Pathways recorded on its proteins:
- Protein modification (2)

Swiss-Prot proteins (2 in 2 organisms):
- Methanocaldococcus jannaschii (strain ATCC 43067 / DSM 2661 / JAL-1 / JCM 10045 / NBRC 100440) (Methanococcus jannaschii): MJ0841 (Q58251)
- Methanosarcina acetivorans (strain ATCC 35395 / DSM 2834 / JCM 12185 / C2A): MA_4551 (Q8THG6)
